Pathway figure: Overexpression of Plakophilin2 Mitigates Capillary Leak Syndrome in Severe Acute Pancreatitis by Activating the p38/MAPK Signaling Pathway
Paper: Overexpression of Plakophilin2 Mitigates Capillary Leak Syndrome in Severe Acute Pancreatitis by Activating the p38/MAPK Signaling Pathway. Hui Liu, et al. J Inflamm Res. 2024;17:4129-4149. PMC11215460, F1
Automatic matches of the figure's words to Homo sapiens gene names (unchecked): PKP2, AQP5, AQP3, CTNNB1

Caption: Figure
